Pathway: phospholipid metabolism
Organism: Geobacillus thermodenitrificans (strain NG80-2)

Class: Lipid metabolism

Member: Phosphate acyltransferase, gene plsX (GTNG_1041), UniProt A4IM63, EC 2.3.1.274
  a fatty acyl-[ACP] + phosphate = an acyl phosphate + holo-[ACP] [RHEA:42292]
  Location: Cytoplasm
  Evidence for the pathway: by sequence model
